(Z)-2-methylpropanal-oxime (cpd24542) in ModelSEED biochemistry

formula C4H9NO, charge 0, mass 87.0; SMILES CC(C)/C=N\O; InChIKey SYJPAKDNFZLSMV-HYXAFXHYSA-N

Synonyms: (1Z)-N-hydroxy-2-methylpropan-1-imine; (Z)-2-Methylpropanal oxime; (Z)-2-methylpropanal oxime; (Z)-2-methylpropionaldehyde oxime; (Z)-2-methylpropionaldoxime; (Z)-isobutyraldehyde oxime; (Z)-isobutyraldoxime; 2-Methylpropanal oxime

KEGG C20315; MetaCyc CPD-4861; ChEBI 61144

Formed in:
- Isobutyraldehyde oxime <=> (Z)-2-methylpropanal-oxime (rxn24042)
Consumed in:
- NADPH + (Z)-2-methylpropanal-oxime => H2O + NADP + H+ + Isobutyronitrile (rxn24044, EC 1.14.13.-)
- NADPH + O2 + H+ + (Z)-2-methylpropanal-oxime => 2 H2O + NADP + Acetone cyanhydrin (rxn39976)
- (Z)-2-methylpropanal-oxime => H2O + Isobutyronitrile (rxn41886)